The main purpose of this article is to formulate a deterministic mathematical model for the transmission of malaria that considers two host types in the human population. The first type is called "non-immune" comprising all humans who have never acquired immunity against malaria and the second type is called "semi-immune". Non-immune are divided into susceptible, exposed and infectious and semi-immune are divided into susceptible, exposed, infectious and immune. We obtain an explicit formula for the reproductive number, R(0) which is a function of the weight of the transmission semi-immune-mosquito-semi-immune, R(0a), and the weight of the transmission non-immune-mosquito-non-immune, R(0e). Then, we study the existence of endemic equilibria by using bifurcation analysis. We give a simple criterion when R(0) crosses one for forward and backward bifurcation. We explore the possibility of a control for malaria through a specific sub-group such as non-immune or semi-immune or mosquitoes
Publication: A mathematical model for malaria involving differential susceptibility, exposedness and infectivity of human host. | Ducrot A, Sirima SB, Somé B, Zongo P | Journal of biological dynamics , 11/ 2009 , Volume 3 , Issue 6 , pages: 574-598 , PubMed ID: 22880962 | INRIA-Anubis Sud-Ouest futurs, Université de Bordeaux, UFR Sciences et Modélisation, 146 rue Leo Saignat BP 26, Bordeaux Cedex, France. [e-mail removed] | The main purpose of this article is to formulate a deterministic mathematical model for the transmission of malaria that considers two host types in the human population. The first type is called "non-immune" comprising all humans who have never acquired immunity against malaria and the second type is called "semi-immune". Non-immune are divided into susceptible, exposed and infectious and semi-immune are divided into susceptible, exposed, infectious and immune. We obtain an explicit formula for the reproductive number, R(0) which is a function of the weight of the transmission semi-immune-mosquito-semi-immune, R(0a), and the weight of the transmission non-immune-mosquito-non-immune, R(0e). Then, we study the existence of endemic equilibria by using bifurcation analysis. We give a simple criterion when R(0) crosses one for forward and backward bifurcation. We explore the possibility of a control for malaria through a specific sub-group such as non-immune or semi-immune or mosquitoes.

Format: SBML (L2V4)

Annotations: is (1 statement); BioModels Database MODEL1808280013; hasProperty (1 statement); Mathematical Modelling Ontology Ordinary differential equation model; isDescribedBy (1 statement)

This describes Ducrot2009 - Malaria transmission in two host types (BioModels MODEL1808280013).